Reaction: 2 H(+) + dTDP-4-dehydro-2,6-dideoxy-alpha-D-glucose + 2 Reduced-ferredoxins = 2 Oxidized-ferredoxins + dTDP-4-dehydro-2,3,6-trideoxy-alpha-D-hexopyranose + H2O
Mass and charge balanced.

The same reaction in each source database:
- ModelSEED: 2 H+ + dTDP-4-oxo-2,6-dideoxy-alpha-D-glucose + 2 Reduced-ferredoxins = H2O + dTDP-4-oxo-2,3,6-trideoxy-D-glucose + 2 Oxidized-ferredoxins

Names: TDP-4-keto-2,6-dideoxy-D-glucose 3,4-dehydratase; dTDP-4-dehydro-2,6-dideoxy-D-glucose 3-dehydratase
EC numbers: 4.2.1.164 (dTDP-4-dehydro-2,6-dideoxy-D-glucose 3-dehydratase)
Source identifiers: ModelSEED rxn45267
MetaNetX MNXR186200
